Organism: Parasynechococcus marenigrum (strain WH8102)

Sub-pathway: (S)-tetrahydrodipicolinate from L-aspartate
Step 3 of 4: 4-hydroxy-tetrahydrodipicolinate synthase, gene dapA (SYNW0067), UniProt Q7UA33, EC 4.3.3.7
  L-aspartate 4-semialdehyde + pyruvate = (2S,4S)-4-hydroxy-2,3,4,5-tetrahydrodipicolinate + H2O + H(+) [RHEA:34171]
  Location: Cytoplasm
  Function: Catalyzes the condensation of (S)-aspartate-beta-semialdehyde [(S)-ASA] and pyruvate to 4-hydroxy-tetrahydrodipicolinate (HTPA).
  Evidence for the pathway: by sequence model
Step 4 of 4: 4-hydroxy-tetrahydrodipicolinate reductase, gene dapB (SYNW0819), UniProt Q7U807, EC 1.17.1.8
  (S)-2,3,4,5-tetrahydrodipicolinate + NAD(+) + H2O = (2S,4S)-4-hydroxy-2,3,4,5-tetrahydrodipicolinate + NADH + H(+) [RHEA:35323]
  (S)-2,3,4,5-tetrahydrodipicolinate + NADP(+) + H2O = (2S,4S)-4-hydroxy-2,3,4,5-tetrahydrodipicolinate + NADPH + H(+) [RHEA:35331]
  Location: Cytoplasm
  Evidence for the pathway: by sequence model

Sub-pathway: LL-2,6-diaminopimelate from (S)-tetrahydrodipicolinate (aminotransferase route)
Step 1 of 1: LL-diaminopimelate aminotransferase, gene dapL (SYNW2147), UniProt Q7U4C3, EC 2.6.1.83
  (2S,6S)-2,6-diaminopimelate + 2-oxoglutarate = (S)-2,3,4,5-tetrahydrodipicolinate + L-glutamate + H2O + H(+) [RHEA:23988]
  Cofactors: pyridoxal 5'-phosphate
  Evidence for the pathway: by sequence model

Pathway: L-lysine biosynthesis via DAP pathway (amino-acid biosynthesis) in Parasynechococcus marenigrum (strain WH8102).
